Automatic matches of the figure's words to Homo sapiens gene names (unchecked): MIR132, MECP2, PRC1, EZH2

Caption: In qHSC miR132 exerts a translational block on MeCP2 transcript. Upon transdifferentiation mIR132 expression is down regulated enabling translation of MeCP2 protein and binding to the 5′ end of the PPARγ gene where it promotes H3K9 methylation and recruitment of the transcription repressor HP1α. Additionally, MeCP2 stimulates expression of EZH2 which methylates H3K27 to form a binding site for the polycomb repressor 1 complex which promotes chromatin condensation in the 3′ PPARγ exons. The culmination of the pathway is transcriptional repression of the master anti-fibrogenic gene PPARγ.
Paper: MeCP2 controls an epigenetic pathway that promotes myofibroblast transdifferentiation and fibrosis. Jelena Mann, et al. Gastroenterology. ;138(2):705. PMC2819585, F7
Pathway figure: MeCP2 controls an epigenetic pathway that promotes myofibroblast transdifferentiation and fibrosis
